MNXR174481: aminoterminal procollagen peptidase

Reaction: a procollagen without the N-terminal domain + Peptides = a procollagen
Not balanced or not checked.
Compounds:
- a procollagen without the N-terminal domain (MNXM11129; metacycM:cleaved-procollagen)
- Peptides (MNXM588971; seedM:cpd27839), *, charge 0, SMILES [*]
- a procollagen (MNXM21205; metacycM:Procollagens)
EC numbers: 3.4.24.14 (procollagen N-endopeptidase)

The same reaction in each source database:
- ModelSEED rxn18144 (aminoterminal procollagen peptidase; 3.4.24.14-RXN.c; aminoprocollagen peptidase; procollagen N-endopeptidase; procollagen N-terminal peptidase; procollagen N-terminal proteinase; procollagen aminopeptidase; procollagen aminoterminal protease; type I/II procollagen N-proteinase; type III procollagen): Procollagens = Peptides + cleaved-procollagen
